Pathway figure: Cartoon of core and specific key metabolic features in the Nitrospira pangenome, as predicted from genome annotation
Paper: Comparative genomics sheds light on niche differentiation and the evolutionary history of comammox Nitrospira. Alejandro Palomo, et al. ISME J. 2018 Jul;12(7):1779-1793. PMC6018701, F3

Caption: Cartoon of core and specific key metabolic features in the Nitrospira pangenome, as predicted from genome annotation. AIO arsenite oxidase, CynS cyanate hydratase, FDH formate dehydrogenase, H2ase hydrogenase, MSP methionine salvage pathway, SOR sulfite dehydrogenase, TrHb2 2/2 hemoglobin group 2. Enzyme complexes of the electron transport chain are labeled by Roman numerals. * N. moscoviensis possesses an octaheme nitrite reductase (ONR) putatively involved in nitrite reduction to ammonia
